Organism: Mus musculus

Ligands in cell-cell communication lists:
Rb1 (Retinoblastoma-associated protein): listed by Ding 2016

Receptor: Kdm5a
Protein name: Lysine-specific demethylase 5A